Reaction: 2-Aminobenzoyl-KLR + FSRQ-N-(2,4-dinitrophenyl)ethylenediamine = 2-Aminobenzoyl-KLRFSRQ-N-(2,4-dinitrophenyl)ethylenediamine + H2O
Not balanced or not checked.
Compounds:
- 2-Aminobenzoyl-KLR (MNXM162274; sabiorkM:25697)
- FSRQ-N-(2,4-dinitrophenyl)ethylenediamine (MNXM167751; sabiorkM:26746)
- 2-Aminobenzoyl-KLRFSRQ-N-(2,4-dinitrophenyl)ethylenediamine (MNXM165762; sabiorkM:26747)
- H2O (WATER; mnx:WATER), H2O, charge 0, SMILES [H]O[H]

The same reaction in each source database:
- SABIO-RK: H2O + 2-Aminobenzoyl-KLRFSRQ-N-(2,4-dinitrophenyl)ethylenediamine = 2-Aminobenzoyl-KLR + FSRQ-N-(2,4-dinitrophenyl)ethylenediamine

Names: cruzipain
EC numbers: 3.4.22.51 (cruzipain)
Source identifiers: SABIO-RK 11611
MetaNetX MNXR130644
